Organism: Shewanella sp. (strain MR-7)

Sub-pathway: 1,4-dihydroxy-2-naphthoate from chorismate
Step 2 of 7: 2-succinyl-5-enolpyruvyl-6-hydroxy-3-cyclohexene-1-carboxylate synthase, gene menD (Shewmr7_3840), UniProt Q0HPY8, EC 2.2.1.9
  isochorismate + 2-oxoglutarate + H(+) = 5-enolpyruvoyl-6-hydroxy-2-succinyl-cyclohex-3-ene-1-carboxylate + CO2 [RHEA:25593]
  Cofactors: Mg(2+), Mn(2+), thiamine diphosphate
  Function: Catalyzes the thiamine diphosphate-dependent decarboxylation of 2-oxoglutarate and the subsequent addition of the resulting succinic semialdehyde-thiamine pyrophosphate anion to isochorismate to yield 2-succinyl-5-enolpyruvyl-6-hydroxy-3-cyclohexene-1-carboxylate (SEPHCHC).
  Evidence for the pathway: by sequence model

Pathway: 1,4-dihydroxy-2-naphthoate biosynthesis (quinol/quinone metabolism) in Shewanella sp. (strain MR-7).
